USO1: pathway-derived functional interactions
Reactome functional interaction network. Organism: Homo sapiens.

USO1 is acted on by [catalysis] CCNB1, CCNB2, CDK1, CSNK1D.
USO1 is functionally linked, without direction, to [same complex, same reaction] TRAPPC2B.
USO1 is functionally linked, without direction, to [same complex, shared input] ACTR10, ACTR1A, ANK1, ANK2, ANK3, ARCN1, AREG, ARF1, ARF4, ARFGAP1, ARFGAP2, ARFGAP3, BET1, BET1L, CAPZA1, CAPZA2, CAPZA3, CAPZB, CD55, CD59, CNIH1, CNIH2, CNIH3, COG1, COG2, COG3, COG4, COG5, COG6, COG7, COG8, COL7A1, COPA, COPB1, COPB2, COPE, COPG1, COPG2, COPZ1, COPZ2, CTSC, CTSZ, DCTN1, DCTN2, DCTN3, DCTN4, DCTN5, DCTN6, DYNC1H1, DYNC1I1, DYNC1I2, DYNC1LI1, DYNC1LI2, DYNLL1, DYNLL2, F5, F8, FOLR1, GBF1, GOLGA2, GOLGB1, GORASP1, GOSR1, GOSR2, GRIA1, INS, KDELR1, LMAN1, MCFD2, RAB1A, RAB1B, SEC13, SEC22B, SEC23A, SEC23IP, SEC24A, SEC24B, SEC24C, SEC24D, SEC31A, SERPINA1, SPTA1, SPTAN1, SPTB, SPTBN1, SPTBN2, SPTBN4, SPTBN5, STX5, TGFA, TMED10, TMED2, TMED3, TMED7, TMED9, TMEM115, TRAPPC1, TRAPPC10, TRAPPC2L, TRAPPC3, TRAPPC4, TRAPPC5, TRAPPC6A, TRAPPC6B, TRAPPC9, YKT6.
USO1 is functionally linked, without direction, to [shared input] CLTA, CLTB, SCFD1.